# IL10RB mutation
KEGG variant 3588v1, Homo sapiens
Type: Loss of function
Gene: IL10RB  interleukin-10 receptor subunit beta isoform 1 precursor

[Variations]
* mutations; OmimVar: 123889

[Networks]
* JAK-STAT signaling (nt06518)

[Diseases]
* Inflammatory bowel disease (IBD) (H01227)

[References]
* Wei HX et al. IL-10 and IL-22 in Mucosal Immunity: Driving Protection and Pathology. Front Immunol 11:1315 (2020) doi:10.3389/fimmu.2020.01315
* Glocker EO et al. Inflammatory bowel disease and mutations affecting the interleukin-10 receptor. N Engl J Med 361:2033-45 (2009) doi:10.1056/NEJMoa0907206
